Candidate Homo sapiens genes, from OCR of the figure and alias matching: GSDMD, NLRP3, GSDME

Caption: Pathways of pyroptosis. (a) Classical pyroptosis pathway mediated by caspase-1; (b) nonclassical pyroptosis pathway mediated by caspase-4/5/11; (c) pyroptosis pathway mediated by GSDME as the executing protein; (d) pyroptosis pathway mediated by caspase-8. The classical pyroptosis pathway involves two steps: initiation and activation. TLRs are Toll-Like Receptors. MyD88 is myeloid differentiation factor 88. NF-κB is nuclear factor-kappa B. PAMPs are pathogen-associated molecular patterns. DAMPs are damage-associated molecular patterns. ASC is speck-like protein containing a CARD. Caspase is cysteinyl aspartate-specific proteinase. GSDMD is Gasdermin D. IL-1β is interleukin-1β. IL-18 is interleukin-18. LPS is lipopolysaccharide. GSDME is Gasdermin E. RIPK1 is receptor-interacting protein kinase 1. TAK1 is transforming growth factor β-activated kinase 1.
Paper: Pyroptosis and Insulin Resistance in Metabolic Organs. Huiting Wei, et al. Int J Mol Sci. 2022 Oct;23(19):11638. PMC9570443, F1
Pathway figure: Pyroptosis and Insulin Resistance in Metabolic Organs
